Ligand: UNC0638
Type: synthetic organic

Targets:
- euchromatic histone lysine methyltransferase 1 [EHMT1] (inhibitor, inhibition; pIC50 7.7; human; PMID 21743462)
- euchromatic histone lysine methyltransferase 2 [EHMT2] (inhibitor, inhibition; pIC50 7.8; human; PMID 21743462)
- euchromatic histone lysine methyltransferase 2 [EHMT2] (inhibitor, inhibition; pKi 8.5; human; PMID 21743462)